gamma-glutamylputrescine synthase
KEGG ortholog K09470
Symbol: puuA
EC: 6.3.1.11

Reactions catalysed
* ATP + L-Glutamate + Putrescine <=> ADP + Orthophosphate + gamma-L-Glutamylputrescine (R07414)

Pathways
* Arginine and proline metabolism (map00330)
* Metabolic pathways (map01100)

Modules
* GABA biosynthesis, prokaryotes, putrescine => GABA (M00136)

Functional classification
* Enzymes > 6. Ligases > 6.3  Forming carbon-nitrogen bonds > 6.3.1  Acid-D-ammonia (or amine) ligases (amide synthases) > 6.3.1.11  glutamate---putrescine ligase

Genes in model organisms
* Escherichia coli K-12 MG1655: puuA

Cross-references
* COG: COG0174
* GO: 0034024

References
* Kurihara S et al. A novel putrescine utilization pathway involves gamma-glutamylated intermediates of Escherichia coli K-12. J Biol Chem 280:4602-8 (2005) doi:10.1074/jbc.M411114200
* Rodriguez-Herrero V et al. Novel Glutamate-Putrescine Ligase Activity in Haloferax mediterranei: A New Function for glnA-2 Gene. Biomolecules 11:1156 (2021) doi:10.3390/biom11081156
